Curated chemical-gene interactions, Comparative Toxicogenomics Database
Organism: Oryctolagus cuniculus

The compound results in increased activity of protein:
- RYR1 (PMID 31166131)

Interactions in context:
- the compound promotes the reaction [Ryanodine binds to RYR1 protein] (PMID 31166131)

Compound: decamethrin (MeSH C017180)
